Causal activity model. Organism: Danio rerio.

1. activity of gp1ba [PMID 35802508]
   is causally upstream of or within blood coagulation [PMID 35802508]

Gene products: gp1ba

Model: blood coagulation enabled by gp1ba (D.rerio)